Glycerol degradation via glycerol kinase pathway in Enterobacter sp. (strain 638)

Class: Polyol metabolism

Sub-pathway: sn-glycerol 3-phosphate from glycerol
Step 1 of 1: Glycerol kinase, gene glpK (Ent638_4047), UniProt A4WG72, EC 2.7.1.30
  glycerol + ATP = sn-glycerol 3-phosphate + ADP + H(+) [RHEA:21644]
  Regulation: Activity of this regulatory enzyme is affected by several metabolites. Allosterically and non-competitively inhibited by fructose 1,6-bisphosphate (FBP) and unphosphorylated phosphocarrier protein EIIA-Glc (III-Glc), an integral component of the bacterial phosphotransferase (PTS) system.
  Function: Key enzyme in the regulation of glycerol uptake and metabolism. Catalyzes the phosphorylation of glycerol to yield sn-glycerol 3-phosphate.
  Evidence for the pathway: by sequence model

Sub-pathway: glycerone phosphate from sn-glycerol 3-phosphate (anaerobic route)
Step 1 of 1: Anaerobic glycerol-3-phosphate dehydrogenase subunit B, gene glpB (Ent638_2806), UniProt A4WCP1, EC 1.1.5.3
  a quinone + sn-glycerol 3-phosphate = dihydroxyacetone phosphate + a quinol [RHEA:18977]
  Cofactors: FMN
  Function: Conversion of glycerol 3-phosphate to dihydroxyacetone. Uses fumarate or nitrate as electron acceptor.
  Evidence for the pathway: by sequence model
